(11Z,14Z)-3-oxoicosa-11,14-dienoyl-CoA (cpd32037) in ModelSEED biochemistry

formula C41H64N7O18P3S, charge -4, mass 1067.974; SMILES CCCCC/C=C\C/C=C\CCCCCCCC(=O)CC(=O)SCCNC(=O)CCNC(=O)[C@H](O)C(C)(C)COP(=O)([O-])OP(=O)([O-])OC[C@H]1O[C@@H](n2cnc3c(N)ncnc32)[C@H](O)[C@@H]1OP(=O)([O-])[O-]; InChIKey PUWDUOCPCWFEFG-YGYQDCEASA-J

Synonyms: (11Z,14Z)-3-oxoeicosa-11,14-dienoyl-CoA(4-); (11Z,14Z)-3-oxoeicosa-11,14-dienoyl-coenzyme A(4-); (11Z,14Z)-3-oxoicosa-11,14-dienoyl-coenzyme A(4-); (11Z,14Z)-3-oxoicosadienoyl-CoA; 3'-phosphonatoadenosine 5'-{3-[(3R)-3-hydroxy-2,2-dimethyl-4-({3-[(2-{[(11Z,14Z)-3-oxoicosa-11,14-dienoyl]sulfanyl}ethyl)amino]-3-oxopropyl}amino)-4-oxobutyl] diphosphate}; 3-keto-(11Z,14Z)-e icosa-11,14-dienoyl-CoA(4-); 3-keto-(11Z,14Z)-icosa-11,14-dienoyl-CoA(4-); 3-oxo-(11Z,14Z)-eicosa-11,14-dienoyl-CoA(4-)

MetaCyc CPD-17346; ChEBI 74012

Formed in:
- NADP + (3R)-hydroxy-20:2delta11,14 <=> NADPH + H+ + (11Z,14Z)-3-oxoicosa-11,14-dienoyl-CoA (rxn42950)
- H+ + Malonyl-CoA + Linoleoyl-CoA <=> CoA + CO2 + (11Z,14Z)-3-oxoicosa-11,14-dienoyl-CoA (rxn45259)